UMP biosynthesis via salvage pathway in Burkholderia mallei (strain NCTC 10247)

Class: Pyrimidine metabolism

Sub-pathway: UMP from uracil
Step 1 of 1: Uracil phosphoribosyltransferase, gene upp (BMA10247_0360), UniProt A3MI49, EC 2.4.2.9
  UMP + diphosphate = 5-phospho-alpha-D-ribose 1-diphosphate + uracil [RHEA:13017]
  Cofactors: Mg(2+)
  Regulation: Allosterically activated by GTP.
  Function: Catalyzes the conversion of uracil and 5-phospho-alpha-D-ribose 1-diphosphate (PRPP) to UMP and diphosphate.
  Evidence for the pathway: by sequence model
